Ortholog: nuclear membrane organization protein
KEGG ortholog K28563
Symbol: APQ12
